Relations of Homo sapiens LINC01599 in Comparative Toxicogenomics Database, through Pathway Commons

LINC01599 is affected by Aflatoxin B2 alpha [PMID 30157460]; aflatoxin B1 [PMID 30157460]; benzo[a]pyrene [PMID 27901495, 30157460].